Hotair (MGI:MGI:3826586)
GO-CAM causal activity model. Organism: Mus musculus.

Annotated activities:
- Hotair acts causally upstream of or within regulatory ncRNA-mediated heterochromatin formation [mutant phenotype: PMID 24075995]
- Hotair acts causally upstream of or within obsolete regulation of histone H3-K4 methylation [mutant phenotype: PMID 24075995]
- Hotair acts causally upstream of or within hindlimb morphogenesis [mutant phenotype: PMID 25909911]
- Hotair acts causally upstream of or within skeletal system development [mutant phenotype: PMID 25909911]
- Hotair acts causally upstream of or within obsolete regulation of histone H3-K27 methylation [mutant phenotype: PMID 24075995]
- Hotair acts causally upstream of or within post-anal tail morphogenesis [mutant phenotype: PMID 25909911]
- Hotair has protein binding; input Ezh2 [physical interaction: PMID 21123648]
- Hotair has protein-containing complex binding; input Lsd1/2 complex [direct assay: PMID 24075995]
- Hotair has protein-containing complex binding; input ESC/E(Z) complex [direct assay: PMID 24075995]
Other statements:
- Hotair (located in chromosome) [physical interaction: PMID 24075995]